MNXR166134: reaction in the MetaNetX namespace

Reaction: N(6)-(3-O-phospho-D-erythrulosyl)-L-lysyl-[protein] + H2O = L-lysyl-[protein] + 4-hydroxy-2-oxobutanal + phosphate
Not balanced or not checked.
Compounds:
- N(6)-(3-O-phospho-D-erythrulosyl)-L-lysyl-[protein] (MNXM1091163; rheaG:15799)
- H2O (WATER; mnx:WATER), H2O, charge 0, SMILES [H]O[H]
- L-lysyl-[protein] (MNXM1091310; rheaG:9752)
- 4-hydroxy-2-oxobutanal (MNXM747746; chebi:144586), C4H6O3, charge 0, SMILES O=CC(=O)CCO
- phosphate (MNXM9; chebi:43474), HO4P, charge -2, SMILES [H]OP(=O)([O-])[O-]

The same reaction in each source database:
- Rhea 21212: N(6)-(3-O-phospho-D-erythrulosyl)-L-lysyl-[protein] + H2O = 4-hydroxy-2-oxobutanal + L-lysyl-[protein] + phosphate
